Protein: AKAP5 (A-kinase anchoring protein 5)
Organism: Homo sapiens
Source: PhosphoSitePlus regulatory sites
Protein type: Adaptor/scaffold
UniProt: P24588

Modified sites with a known effect (2):
- T87 phosphorylation: ASLKRLVtRRKRSES | domain WSK | function: molecular association, regulation | protein binding: ACTB (induced) | note: AKAP5  de-palmitoylation, AKAP5 from  dendritic spines | PMID 29196604
- S92 phosphorylation: LVTRRKRsESSKQQK | domain WSK | function: molecular association, regulation | protein binding: ACTB (induced) | note: AKAP5  de-palmitoylation, AKAP5 from  dendritic spines | PMID 29196604
